A biochemical reaction

Equation:
Dihydrochelerythrine + Oxygen <=> Chelerythrine + Hydrogen peroxide

Substrate-product pairs:
* Chelerythrine / Dihydrochelerythrine (RC01204)

Pathways:
* Isoquinoline alkaloid biosynthesis (map00950)
* Biosynthesis of secondary metabolites (map01110)

Name of this reaction: dihydrochelerythrine:oxygen oxidoreductase
KEGG reaction R13762

Enzymes:
* dihydrobenzophenanthridine oxidase (EC 1.5.3.12)

Orthologs:
* tetrahydroprotoberberine oxidase / dihydrobenzophenanthridine oxidase (STOX, DBOX, K22089)
